CD36, a signaling receptor and fatty acid transporter that regulates immune cell metabolism and fate
CD36, a signaling receptor and fatty acid transporter that regulates immune cell metabolism and fate. Yiliang Chen, et al. J Exp Med. 2022 Jun 6;219(6):e20211314. PMC9022290, F2

CD36 mediates macrophage activation. oxLDL binds to extracellular domains of CD36, which promotes both signaling cascades and lipid uptake. The CD36 cytosolic tail recruits a signalosome complex including SFKs, JNK1/2, and Vav, which is also enhanced by NOX-derived ROS. Both signalosome and ROS (by inhibition of SHP-2) activate focal adhesion kinase (FAK), which leads to dysregulated cytoskeletal dynamics. Meanwhile, extracellular LCFA is transported into the cell via CD36 and then into mitochondria matrix through a series of transport machinery interactions including FABP4, ACSL1, CPT1, and CPT2. LCFA influx to mitochondria facilitates a metabolic switch from OXPHOS to glycolysis, accompanied by a reduction in FAO and increase in ROS production. The signaling cascades and metabolic switch in combination results in NF-κB pathway activation and proatherogenic responses including pro-inflammatory activation, oxLDL uptake, foam cell formation, and trapping of macrophages in the neointima.

Candidate Homo sapiens genes, from OCR of the figure and alias matching: CPT2, CD36, ACSL1, FABP4
Candidate Mus musculus genes, from OCR of the figure and alias matching: Cpt2, Cd36, Acsl1, Fabp4
